YhcF regulon
Clostridium bartlettii DSM 16795, RegPrecise 3

Biological process: Multidrug resistance; Multidrug efflux
Regulator family: GntR/Others
Regulator locus tag: CLOBAR_01382
Regulog: YhcF - Clostridia-2
Regulator type: Transcription factor
Size: 3 genes in 1 operons
Method: comparative genomics reconstruction; positions are relative to the first gene's start codon

Regulated operons:
Operon yhcF-yhcG-yhcI
  Site: ATTGTATTAAAGTATTAATACAGT at -41 (score 6.2)
  yhcF (CLOBAR_01382): Transcriptional regulator, GntR family
  yhcG (CLOBAR_01381): ABC-type multidrug transport system, ATPase component
  yhcI (CLOBAR_01380): ABC-type multidrug transport system, permease component
